Organism: Homo sapiens

Receptors in cell-cell communication lists:
CD36 (Platelet glycoprotein 4): listed by Baccin 2019 (via LIANA), CellChatDB (via LIANA), CellChatDB v2, CellPhoneDB v5, CellTalkDB, Cellinker (via LIANA), ConnectomeDB2025, EMBRACE (via LIANA), LIANA consensus, LRdb, NicheNet v1, NicheNet v2, OmniPath ligrecextra, Ramilowski 2015, Raredon 2019, connectomeDB2020, iTALK; THBS signalling; ecm-receptor; KEGG: hsa04512; Signaling by Thrombospondin precursor; ligand-receptor; secreted ligand; literature supported; stimulation; Matrix glycoproteins; PMID 10487979, 1379600, 10772961, 21536744, 33997182, 23640500
CD47 (Leukocyte surface antigen CD47): listed by Baccin 2019 (via LIANA), CellChatDB (via LIANA), CellChatDB v2, CellTalkDB, Cellinker (via LIANA), ConnectomeDB2025, EMBRACE (via LIANA), HPMR (via LIANA), LIANA consensus, LRdb, NicheNet v1, NicheNet v2, OmniPath ligrecextra, Ramilowski 2015, Raredon 2019, connectomeDB2020, iTALK; THBS signalling; ecm-receptor; KEGG: hsa04512; secreted ligand; literature supported; stimulation; Matrix glycoproteins; PMID 11980922, 9169439, 8550562, 10397731, 19004835, 15842360
SDC1 (Syndecan-1): listed by Baccin 2019 (via LIANA), CellChatDB (via LIANA), CellChatDB v2, CellTalkDB, Cellinker (via LIANA), ConnectomeDB2025, EMBRACE (via LIANA), LIANA consensus, LRdb, NicheNet v1, NicheNet v2, OmniPath ligrecextra, Ramilowski 2015, Raredon 2019, connectomeDB2020, iTALK; THBS signalling; ecm-receptor; KEGG: hsa04512; secreted ligand; inferred from the human pair; literature supported; stimulation; Matrix glycoproteins; PMID 11257118, 1969657
SDC4 (Syndecan-4): listed by Baccin 2019 (via LIANA), CellChatDB (via LIANA), CellChatDB v2, CellTalkDB, ConnectomeDB2025, EMBRACE (via LIANA), ICELLNET v2, LIANA consensus, LRdb, NicheNet v2, OmniPath ligrecextra, Ramilowski 2015, connectomeDB2020, iTALK; THBS signalling; ecm-receptor; KEGG: hsa04512; ECM interaction; secreted ligand; putative; stimulation; PMID 17879962, 32196115
LRP1 (Prolow-density lipoprotein receptor-related protein 1): listed by Baccin 2019 (via LIANA), CellTalkDB, Cellinker (via LIANA), ConnectomeDB2025, EMBRACE (via LIANA), LIANA consensus, LRdb, NicheNet v1, NicheNet v2, OmniPath ligrecextra, Ramilowski 2015, connectomeDB2020, iTALK; secreted ligand; literature supported; predicted; PMID 9045712, 14991768, 7775583
ITGA4 (Integrin alpha-4): listed by CellTalkDB, Cellinker (via LIANA), ConnectomeDB2025, EMBRACE (via LIANA), LIANA consensus, LRdb, NicheNet v1, NicheNet v2, OmniPath ligrecextra, Ramilowski 2015, connectomeDB2020, iTALK; secreted ligand; literature supported; predicted; stimulation; PMID 14699013
TNFRSF11B (Tumor necrosis factor receptor superfamily member 11B): listed by Baccin 2019 (via LIANA), CellTalkDB, Cellinker (via LIANA), EMBRACE (via LIANA), LIANA consensus, LRdb, NicheNet v1, NicheNet v2, OmniPath ligrecextra, Ramilowski 2015, connectomeDB2020, iTALK; secreted ligand; literature supported; predicted; PMID 15799029
ITGA6 (Integrin alpha-6): listed by CellTalkDB, Cellinker (via LIANA), ConnectomeDB2025, EMBRACE (via LIANA), LIANA consensus, LRdb, NicheNet v2, OmniPath ligrecextra, Ramilowski 2015, connectomeDB2020, iTALK; secreted ligand; literature supported; stimulation; PMID 12909644, 40083708
ITGA2B (Integrin alpha-IIb): listed by CellTalkDB, ConnectomeDB2025, EMBRACE (via LIANA), LRdb, NicheNet v1, NicheNet v2, OmniPath ligrecextra, Ramilowski 2015, connectomeDB2020, iTALK; secreted ligand; literature supported; predicted; stimulation; PMID 2478219, 9169439
ITGA3 (Integrin alpha-3): listed by CellTalkDB, ConnectomeDB2025, EMBRACE (via LIANA), LRdb, NicheNet v1, NicheNet v2, OmniPath ligrecextra, Ramilowski 2015, connectomeDB2020, iTALK; secreted ligand; literature supported; predicted; stimulation; PMID 10196234
ITGB1 (Integrin beta-1): listed by CellTalkDB, ConnectomeDB2025, EMBRACE (via LIANA), LRdb, NicheNet v1, NicheNet v2, OmniPath ligrecextra, Ramilowski 2015, connectomeDB2020, iTALK; secreted ligand; literature supported; predicted; stimulation; PMID 15292271, 10196234, 12909644, 14699013
ITGB3 (Integrin beta-3): listed by CellTalkDB, ConnectomeDB2025, EMBRACE (via LIANA), LRdb, NicheNet v1, NicheNet v2, OmniPath ligrecextra, Ramilowski 2015, connectomeDB2020, iTALK; secreted ligand; literature supported; predicted; stimulation; PMID 2478219, 9169439, 14963009
LRP5 (Low-density lipoprotein receptor-related protein 5): listed by CellTalkDB, Cellinker (via LIANA), EMBRACE (via LIANA), LIANA consensus, LRdb, NicheNet v1, NicheNet v2, OmniPath ligrecextra, Ramilowski 2015, iTALK; literature supported; predicted; PMID 7775583
ITGAV+ITGB3: listed by CellChatDB (via LIANA), CellChatDB v2, CellPhoneDB (via LIANA), CellPhoneDB v5, Cellinker (via LIANA), LIANA consensus, OmniPath ligrecextra; THBS signalling; ecm-receptor; KEGG: hsa04512; Adhesion by Thrombospondin; ligand-receptor; PMID 2478219
SCARB1 (Scavenger receptor class B member 1): listed by CellTalkDB, EMBRACE (via LIANA), LIANA consensus, LRdb, OmniPath ligrecextra, Ramilowski 2015, iTALK; putative; PMID 32196115
ITGA3+ITGB1: listed by CellChatDB (via LIANA), CellChatDB v2, CellPhoneDB (via LIANA), Cellinker (via LIANA), LIANA consensus, OmniPath ligrecextra; THBS signalling; ecm-receptor; KEGG: hsa04512; PMID 12909644, 14699013, 10196234, 15292271
ITGA2B+ITGB3: listed by Baccin 2019 (via LIANA), CellPhoneDB (via LIANA), CellPhoneDB v5, LIANA consensus; Adhesion by Thrombospondin; ligand-receptor
PTPRJ (Receptor-type tyrosine-protein phosphatase eta): listed by Baccin 2019 (via LIANA), ConnectomeDB2025, LIANA consensus, connectomeDB2020; secreted ligand; PMID 22308318
ITGAV (Integrin alpha-V): listed by ConnectomeDB2025, NicheNet v1; predicted; PMID 2478219, 39304722
LRP2 (Low-density lipoprotein receptor-related protein 2): listed by Cellinker (via LIANA), NicheNet v1; predicted
CALCR (Calcitonin receptor): listed by NicheNet v1; predicted
CALR+LRP1: listed by Baccin 2019 (via LIANA)
GP1BA (Platelet glycoprotein Ib alpha chain): listed by Cellinker (via LIANA)
GP1BB (Platelet glycoprotein Ib beta chain): listed by Cellinker (via LIANA)
GP5 (Platelet glycoprotein V): listed by Cellinker (via LIANA)
GP9 (Platelet glycoprotein IX): listed by Cellinker (via LIANA)
ITGA1 (Integrin alpha-1): listed by ConnectomeDB2025; PMID 40083708
ITGA6+ITGB1: listed by Baccin 2019 (via LIANA)
ITGAM (Integrin alpha-M): listed by NicheNet v1; predicted
ITGB1+ITGA3: listed by CellPhoneDB v5; Adhesion by Thrombospondin; ligand-receptor
LRP4 (Low-density lipoprotein receptor-related protein 4): listed by Cellinker (via LIANA)
SCARB2 (Lysosome membrane protein 2): listed by ConnectomeDB2025; inferred from the human pair; PMID 9478926
SIRPA (Tyrosine-protein phosphatase non-receptor type substrate 1): listed by OmniPath ligrecextra
TGFB1 (Transforming growth factor beta-1 proprotein): listed by OmniPath ligrecextra; stimulation; PMID 8349738, 22943793, 1550960, 21900405
TGFB2 (Transforming growth factor beta-2 proprotein): listed by OmniPath ligrecextra; stimulation; PMID 8349738, 22943793, 21900405
TGFB3 (Transforming growth factor beta-3 proprotein): listed by OmniPath ligrecextra; stimulation; PMID 8349738, 22943793, 21900405
TGFBR1 (TGF-beta receptor type-1): listed by ConnectomeDB2025; PMID 39304722
VLDLR (Very low-density lipoprotein receptor): listed by ConnectomeDB2025; inferred from the human pair; PMID 18946489

Ligand: THBS1
Protein name: Thrombospondin-1